MNXR193062: N,N-dimethyl phenylurea N-demethylase

Reaction: an N-methyl-N'-phenylurea compound (MNXM1133766) + formaldehyde (MNXM1364673) + 2 an oxidized ferredoxin [iron-sulfur] cluster (MNXM178) + H2O (WATER) = an N,N-dimethyl-N'-phenylurea compound (MNXM1133779) + 2 a reduced ferredoxin [iron-sulfur] cluster (MNXM169) + 2 H(+) (MNXM1) + O2 (MNXM735438)
Mass and charge balanced.
Compounds:
- an N-methyl-N'-phenylurea compound (MNXM1133766; metacycM:1-Methyl-3-Phenylureas), C8H8N2O*2, charge 0, SMILES [*]C1=C([*])C=C(NC(=O)NC)C=C1
- formaldehyde (MNXM1364673; chebi:16842), CH2O, charge 0, SMILES [H]C([H])=O
- an oxidized ferredoxin [iron-sulfur] cluster (MNXM178; metacycM:Oxidized-ferredoxins), Fe2S2*8, charge 2, SMILES [*][*][Fe+3]1([*][*])[S-2][Fe+3]([*][*])([*][*])[S-2]1
- H2O (WATER; mnx:WATER), H2O, charge 0, SMILES [H]O[H]
- an N,N-dimethyl-N'-phenylurea compound (MNXM1133779; metacycM:11-Dimethyl-3-Phenylureas), C9H10N2O*2, charge 0, SMILES [*]C1=C([*])C=C(NC(=O)N(C)C)C=C1
- a reduced ferredoxin [iron-sulfur] cluster (MNXM169; metacycM:Reduced-ferredoxins), Fe2S2*8, charge 1, SMILES [*][*][Fe+2]1([*][*])[S-2][Fe+3]([*][*])([*][*])[S-2]1
- H(+) (MNXM1; mnx:PROTON), H, charge 1, SMILES [H+]
- O2 (MNXM735438; chebi:15379), O2, charge 0, SMILES O=O
EC numbers: 1.14.15.38 (N,N-dimethyl phenylurea N-demethylase)

The same reaction in each source database:
- MetaCyc RXN-21353: an N,N-dimethyl-N'-phenylurea compound + 2 a reduced ferredoxin [iron-sulfur] cluster + dioxygen + 2 H+ => an N-methyl-N'-phenylurea compound + formaldehyde + 2 an oxidized ferredoxin [iron-sulfur] cluster + H2O
